Drug: Magnesium carbonate (JP18/USP)
KEGG drug D01446

[Properties]
Formula: CO3. Mg. xH2O

[Efficacy]
Antacid, Laxative

[Class]
Gastrointestinal agent
DG01975  Agents for peptic ulcer
DG01954  Antacid
DG01770  Laxative
DG01979  Magnesium containing preparation

[Classification]
Anatomical Therapeutic Chemical (ATC) classification > A ALIMENTARY TRACT AND METABOLISM > A02 DRUGS FOR ACID RELATED DISORDERS > A02A ANTACIDS > A02AA Magnesium compounds > A02AA01 Magnesium carbonate
Anatomical Therapeutic Chemical (ATC) classification > A ALIMENTARY TRACT AND METABOLISM > A06 DRUGS FOR CONSTIPATION > A06A DRUGS FOR CONSTIPATION > A06AD Osmotically acting laxatives > A06AD01 Magnesium carbonate
Therapeutic category of drugs in Japan > 2  Agents affecting individual organs > 23  Digestive organ agents > 234  Antacids > 2344  Inorganic salts
Risk category of Japanese OTC drugs > Third-class OTC drugs > Inorganic and organic chemicals > Magnesium carbonate
Drug groups > Gastrointestinal agent > DG01975  Agents for peptic ulcer > DG01954  Antacid
Drug groups > Gastrointestinal agent > DG01770  Laxative
Drug groups > Gastrointestinal agent > DG01979  Magnesium containing preparation
Drug classes > Gastrointestinal agent > DG01770  Laxative
Drugs listed in the Japanese Pharmacopoeia > Chemicals

[Comment]
Therapeutic category: 2344
ATC code: A02AA01 A06AD01
Product (mixture): D03960<JP> D08708<JP> D12590<JP>

[Cross-references]
CAS: 23389-33-5
PubChem: 7848509
LigandBox: D01446
